Pathway: AMP biosynthesis via de novo pathway
Organism: Psychrobacter sp. (strain PRwf-1)

Class: Purine metabolism

Sub-pathway: AMP from IMP
Step 1 of 2: Adenylosuccinate synthetase, gene purA (PsycPRwf_1810), UniProt A5WGF9, EC 6.3.4.4
  IMP + L-aspartate + GTP = N(6)-(1,2-dicarboxyethyl)-AMP + GDP + phosphate + 2 H(+) [RHEA:15753]
  Cofactors: Mg(2+)
  Location: Cytoplasm
  Function: Plays an important role in the de novo pathway of purine nucleotide biosynthesis. Catalyzes the first committed step in the biosynthesis of AMP from IMP.
  Evidence for the pathway: by sequence model
